Reaction: Quinone (MNXM1776) + sn-glycerol 3-phosphate (MNXM66) = a quinol (MNXM4100) + dihydroxyacetone phosphate (MNXM77)
Not balanced or not checked.
Compounds:
- Quinone (MNXM1776; keggC:C15602)
- sn-glycerol 3-phosphate (MNXM66; chebi:57597), C3H7O6P, charge -2, SMILES O=P([O-])([O-])OC[C@H](O)CO
- a quinol (MNXM4100; metacycM:Reduced-Quinones), C6H2O2*4, charge 0, SMILES [*]C1=C([*])C(O)=C([*])C([*])=C1O
- dihydroxyacetone phosphate (MNXM77; chebi:57642), C3H5O6P, charge -2, SMILES O=C(CO)COP(=O)([O-])[O-]

The same reaction in each source database:
- KEGG: sn-Glycerol 3-phosphate + Quinone <=> Glycerone phosphate + Hydroquinone

Names: sn-glycerol 3-phosphate:quinone oxidoreductase; glycerol-3-phosphate dehydrogenase
EC numbers: 1.1.5.3 (glycerol-3-phosphate dehydrogenase)
Source identifiers: KEGG R00849
MetaNetX MNXR106713
